One subsystem of Chang2011_MetabolicNetworkReconstruction_ChlamydomonasReinhardtii (BioModels MODEL1106200000), a genome-scale metabolic model of Chlamydomonas reinhardtii: 348 reactions and 49 genes (part 1 of 5).

1. glycerol-3-phosphate acyltransferase (C16:0), EC 2.3.1.15
   Glycerol 3-phosphate + Palmitoyl-ACP (n-C16:0ACP) -> 1-hexadecanoyl-sn-glycerol 3-phosphate + acyl carrier protein  (chloroplast)
   Genes: CRv4_Au5.s13.g4608.t1 and CRv4_Au5.s2.g9657.t1

2. 1-hexadecanoyl-sn-glycerol 3-phosphate O-acyltransferase ((9Z)-C18:1) (ACP substrate)
   1-hexadecanoyl-sn-glycerol 3-phosphate + cis-octadec-9-enoyl-[acyl-carrier protein] ((9Z)-n-C18:1) -> acyl carrier protein + 1-hexadecanoyl,2-(9Z)-octadecenoyl-sn-glycerol 3-phosphate  (chloroplast)
   Genes: CRv4_Au5.s13.g4608.t1 and CRv4_Au5.s2.g9504.t1

3. phosphatidate phosphatase (16:0/18:1(9Z)), chloroplast
   H2O + 1-hexadecanoyl,2-(9Z)-octadecenoyl-sn-glycerol 3-phosphate -> 1,2-Diacyl-sn-glycerol (1-hexadecanoyl,2-(9Z)-octadecenoyl, 16:0/18:1(9Z)) + Phosphate  (chloroplast)
   Genes: CRv4_Au5.s5.g11963.t1 or CRv4_Au5.s5.g12146.t1

4. diacylglycerol kinase (16:0/18:1(9Z)), chloroplast
   1,2-Diacyl-sn-glycerol (1-hexadecanoyl,2-(9Z)-octadecenoyl, 16:0/18:1(9Z)) + ATP -> ADP + H+ + 1-hexadecanoyl,2-(9Z)-octadecenoyl-sn-glycerol 3-phosphate  (chloroplast)
   Genes: CRv4_Au5.s7.g13684.t1

5. 1-hexadecanoyl-sn-glycerol 3-phosphate O-acyltransferase (n-C16:0) (ACP substrate), EC 2.3.1.51
   1-hexadecanoyl-sn-glycerol 3-phosphate + Palmitoyl-ACP (n-C16:0ACP) -> acyl carrier protein + 1,2-dihexadecanoyl-sn-glycerol 3-phosphate  (chloroplast)
   Genes: CRv4_Au5.s13.g4608.t1 and CRv4_Au5.s2.g9504.t1

6. Phosphatidate phosphatase (n-C16:0), EC 3.1.3.4
   H2O + 1,2-dihexadecanoyl-sn-glycerol 3-phosphate -> 1,2-Diacyl-sn-glycerol (dihexadecanoyl, n-C16:0) + Phosphate  (chloroplast)
   Genes: CRv4_Au5.s5.g11963.t1 or CRv4_Au5.s5.g12146.t1

7. diacylglycerol kinase (n-C16:0), EC 2.7.1.107
   1,2-Diacyl-sn-glycerol (dihexadecanoyl, n-C16:0) + ATP -> ADP + H+ + 1,2-dihexadecanoyl-sn-glycerol 3-phosphate  (chloroplast)
   Genes: CRv4_Au5.s7.g13684.t1

8. sulfolipid synthase (16:0/16:0)
   1,2-Diacyl-sn-glycerol (dihexadecanoyl, n-C16:0) + UDP-6-sulfoquinovose -> H+ + Sulfoquinovosyldiacylglycerol (dihexadecanoyl, n-C16:0) + UDP  (chloroplast)
   Genes: CRv4_Au5.s1.g1736.t1

9. glycerol-3-phosphate acyltransferase (C18:0), EC 2.3.1.15
   Glycerol 3-phosphate + Octadecanoyl-ACP (n-C18:0ACP) -> 1-octadecanoyl-sn-glycerol 3-phosphate + acyl carrier protein  (chloroplast)
   Genes: CRv4_Au5.s13.g4608.t1 and CRv4_Au5.s2.g9657.t1

10. 1-octadecanoyl-sn-glycerol 3-phosphate O-acyltransferase ((9Z)-C18:1) (ACP substrate)
   1-octadecanoyl-sn-glycerol 3-phosphate + cis-octadec-9-enoyl-[acyl-carrier protein] ((9Z)-n-C18:1) -> acyl carrier protein + 1-octadecanoyl,2-(9Z)-octadecenoyl-sn-glycerol 3-phosphate  (chloroplast)
   Genes: CRv4_Au5.s13.g4608.t1 and CRv4_Au5.s2.g9504.t1

11. phosphatidate phosphatase (18:0/18:1(9Z)), chloroplast
   H2O + 1-octadecanoyl,2-(9Z)-octadecenoyl-sn-glycerol 3-phosphate -> 1,2-Diacyl-sn-glycerol (1-octadecanoyl,2-(9Z)-octadecenoyl, 18:0/18:1(9Z)) + Phosphate  (chloroplast)
   Genes: CRv4_Au5.s5.g11963.t1 or CRv4_Au5.s5.g12146.t1

12. diacylglycerol kinase (18:0/18:1(9Z)), chloroplast
   1,2-Diacyl-sn-glycerol (1-octadecanoyl,2-(9Z)-octadecenoyl, 18:0/18:1(9Z)) + ATP -> ADP + H+ + 1-octadecanoyl,2-(9Z)-octadecenoyl-sn-glycerol 3-phosphate  (chloroplast)
   Genes: CRv4_Au5.s7.g13684.t1

13. glycerol-3-phosphate acyltransferase ((9Z)-C18:1)
   Glycerol 3-phosphate + cis-octadec-9-enoyl-[acyl-carrier protein] ((9Z)-n-C18:1) -> 1-octadec-9-enoyl-sn-glycerol 3-phosphate + acyl carrier protein  (chloroplast)
   Genes: CRv4_Au5.s13.g4608.t1 and CRv4_Au5.s2.g9657.t1

14. 1-octadec-9-enoyl-sn-glycerol 3-phosphateO-acyltransferase (n-C16:0) (ACP substrate)
   1-octadec-9-enoyl-sn-glycerol 3-phosphate + Palmitoyl-ACP (n-C16:0ACP) -> acyl carrier protein + 1-(9Z)-octadecenoyl,2-hexadecanoyl-sn-glycerol 3-phosphate  (chloroplast)
   Genes: CRv4_Au5.s13.g4608.t1 and CRv4_Au5.s2.g9504.t1

15. phosphatidate phosphatase (18:1(9Z)/16:0)
   H2O + 1-(9Z)-octadecenoyl,2-hexadecanoyl-sn-glycerol 3-phosphate -> 1,2-Diacyl-sn-glycerol (1-(9Z)-octadecenoyl,2-hexadecanoyl, 18:1(9Z)/16:0) + Phosphate  (chloroplast)
   Genes: CRv4_Au5.s5.g11963.t1 or CRv4_Au5.s5.g12146.t1

16. diacylglycerol kinase (18:1(9Z)/16:0)
   1,2-Diacyl-sn-glycerol (1-(9Z)-octadecenoyl,2-hexadecanoyl, 18:1(9Z)/16:0) + ATP -> ADP + H+ + 1-(9Z)-octadecenoyl,2-hexadecanoyl-sn-glycerol 3-phosphate  (chloroplast)
   Genes: CRv4_Au5.s7.g13684.t1

17. monogalactosyldiacylglycerol synthase (18:1(9Z)/16:0)
   1,2-Diacyl-sn-glycerol (1-(9Z)-octadecenoyl,2-hexadecanoyl, 18:1(9Z)/16:0) + UDP-galactose -> H+ + Monogalactosyldiacylglycerol (1-(9Z)-octadecenoyl,2-hexadecanoyl, 18:1(9Z)/16:0) + UDP  (chloroplast)
   Genes: CRv4_Au5.s13.g4766.t1

18. digalactosyldiacylglycerol synthase (18:1(9Z)/16:0)
   Monogalactosyldiacylglycerol (1-(9Z)-octadecenoyl,2-hexadecanoyl, 18:1(9Z)/16:0) + UDP-galactose -> Digalactosyldiacylglycerol (1-(9Z)-octadecenoyl,2-hexadecanoyl, 18:1(9Z)/16:0) + H+ + UDP  (chloroplast)
   Genes: CRv4_Au5.s13.g4734.t1

19. digalatcosyldiacylglycerol palmitate delta7-desaturase (18:1(9Z)/16:1(7Z))
   Digalactosyldiacylglycerol (1-(9Z)-octadecenoyl,2-hexadecanoyl, 18:1(9Z)/16:0) + Oxidized ferredoxin + 4 Nicotinamide adenine dinucleotide phosphate - reduced + O2 -> Digalactosyldiacylglycerol (1-(9Z)-octadecenoyl,2-(7Z)-hexadecenoyl, 18:1(9Z)/16:1(7Z)) + Reduced ferredoxin + 2 H2O + 4 Nicotinamide adenine dinucleotide phosphate  (chloroplast)
   Genes: (CRv4_Au5.s13.g4871.t1 and CRv4_Au5.s16.g6229.t1) or (CRv4_Au5.s13.g4871.t1 and CRv4_Au5.s17.g7064.t1) or (CRv4_Au5.s13.g4871.t1 and CRv4_Au5.s3.g10824.t1) or (CRv4_Au5.s13.g4871.t1 and CRv4_Au5.s6.g13523.t1) or (CRv4_Au5.s13.g4871.t1 and CRv4_Au5.s7.g14133.t1) or (CRv4_Au5.s9.g15418.t1 and CRv4_Au5.s16.g6229.t1) or (CRv4_Au5.s9.g15418.t1 and CRv4_Au5.s17.g7064.t1) or (CRv4_Au5.s9.g15418.t1 and CRv4_Au5.s3.g10824.t1) or (CRv4_Au5.s9.g15418.t1 and CRv4_Au5.s6.g13523.t1) or (CRv4_Au5.s9.g15418.t1 and CRv4_Au5.s7.g14133.t1)

20. digalactosyl-diacylglycerol galactohydrolase (18:1(9Z)/16:1(7Z))
   Digalactosyldiacylglycerol (1-(9Z)-octadecenoyl,2-(7Z)-hexadecenoyl, 18:1(9Z)/16:1(7Z)) + H2O -> D-Galactose + Monogalactosyldiacylglycerol (1-(9Z)-octadecenoyl,2-(7Z)-hexadecenoyl, 18:1(9Z)/16:1(7Z))  (chloroplast)
   Genes: CRv4_Au5.s1.g1496.t1

21. omega-6 desaturase (18:1(9Z)/16:2(7Z,10Z)) (MGDG)
   Oxidized ferredoxin + Monogalactosyldiacylglycerol (1-(9Z)-octadecenoyl,2-(7Z)-hexadecenoyl, 18:1(9Z)/16:1(7Z)) + 4 Nicotinamide adenine dinucleotide phosphate - reduced + O2 -> Reduced ferredoxin + 2 H2O + Monogalactosyldiacylglycerol (1-(9Z)-octadecenoyl,2-(7Z,10Z)-hexadecadienoyl, 18:1(9Z)/16:2(7Z,10Z)) + 4 Nicotinamide adenine dinucleotide phosphate  (chloroplast)
   Genes: (CRv4_Au5.s13.g4871.t1 and CRv4_Au5.s16.g6229.t1) or (CRv4_Au5.s13.g4871.t1 and CRv4_Au5.s17.g7064.t1) or (CRv4_Au5.s13.g4871.t1 and CRv4_Au5.s3.g10824.t1) or (CRv4_Au5.s13.g4871.t1 and CRv4_Au5.s6.g13523.t1) or (CRv4_Au5.s13.g4871.t1 and CRv4_Au5.s7.g14133.t1)

22. omega-3 desaturase (18:1(9Z)/16:3(7Z,10Z,13Z)) (MGDG)
   Oxidized ferredoxin + Monogalactosyldiacylglycerol (1-(9Z)-octadecenoyl,2-(7Z,10Z)-hexadecadienoyl, 18:1(9Z)/16:2(7Z,10Z)) + 4 Nicotinamide adenine dinucleotide phosphate - reduced + O2 -> Reduced ferredoxin + 2 H2O + Monogalactosyldiacylglycerol (1-(9Z)-octadecenoyl,2-(7Z,10Z,13Z)-hexadecatrienoyl, 18:1(9Z)/16:3(7Z,10Z,13Z)) + 4 Nicotinamide adenine dinucleotide phosphate  (chloroplast)
   Genes: (CRv4_Au5.s1.g1737.t1 and CRv4_Au5.s16.g6229.t1) or (CRv4_Au5.s1.g1737.t1 and CRv4_Au5.s17.g7064.t1) or (CRv4_Au5.s1.g1737.t1 and CRv4_Au5.s3.g10824.t1) or (CRv4_Au5.s1.g1737.t1 and CRv4_Au5.s6.g13523.t1) or (CRv4_Au5.s1.g1737.t1 and CRv4_Au5.s7.g14133.t1)

23. monogalatcosyldiacylglycerol 16-carbon delta4-desaturase (18:1(9Z)/16:4(4Z,7Z,10Z,13Z))
   Oxidized ferredoxin + Monogalactosyldiacylglycerol (1-(9Z)-octadecenoyl,2-(7Z,10Z,13Z)-hexadecatrienoyl, 18:1(9Z)/16:3(7Z,10Z,13Z)) + 4 Nicotinamide adenine dinucleotide phosphate - reduced + O2 -> Reduced ferredoxin + 2 H2O + Monogalactosyldiacylglycerol (1-(9Z)-octadecenoyl,2-(4Z,7Z,10Z,13Z)-hexadecatetraenoyl, 18:1(9Z)/16:4(4Z,7Z,10Z,13Z)) + 4 Nicotinamide adenine dinucleotide phosphate  (chloroplast)
   Genes: CRv4_Au5.s16.g6229.t1 or CRv4_Au5.s17.g7064.t1 or CRv4_Au5.s3.g10824.t1 or CRv4_Au5.s6.g13523.t1 or CRv4_Au5.s7.g14133.t1

24. omega-6 desaturase (18:2(9Z,12Z)/16:4(4Z,7Z,10Z,13Z))
   Oxidized ferredoxin + Monogalactosyldiacylglycerol (1-(9Z)-octadecenoyl,2-(4Z,7Z,10Z,13Z)-hexadecatetraenoyl, 18:1(9Z)/16:4(4Z,7Z,10Z,13Z)) + 4 Nicotinamide adenine dinucleotide phosphate - reduced + O2 -> Reduced ferredoxin + 2 H2O + Monogalactosyldiacylglycerol (1-(9Z,12Z)-octadecadienoyl,2-(4Z,7Z,10Z,13Z)-hexadecatetraenoyl, 18:2(9Z,12Z)/16:4(4Z,7Z,10Z,13Z)) + 4 Nicotinamide adenine dinucleotide phosphate  (chloroplast)
   Genes: (CRv4_Au5.s13.g4871.t1 and CRv4_Au5.s16.g6229.t1) or (CRv4_Au5.s13.g4871.t1 and CRv4_Au5.s17.g7064.t1) or (CRv4_Au5.s13.g4871.t1 and CRv4_Au5.s3.g10824.t1) or (CRv4_Au5.s13.g4871.t1 and CRv4_Au5.s6.g13523.t1) or (CRv4_Au5.s13.g4871.t1 and CRv4_Au5.s7.g14133.t1)

25. omega-3 desaturase (18:3(9Z,12Z,15Z)/16:4(4Z,7Z,10Z,13Z)) (MGDG)
   Oxidized ferredoxin + Monogalactosyldiacylglycerol (1-(9Z,12Z)-octadecadienoyl,2-(4Z,7Z,10Z,13Z)-hexadecatetraenoyl, 18:2(9Z,12Z)/16:4(4Z,7Z,10Z,13Z)) + 4 Nicotinamide adenine dinucleotide phosphate - reduced + O2 -> Reduced ferredoxin + 2 H2O + Monogalactosyldiacylglycerol (1-(9Z,12Z,15Z)-octadecatrienoyl,2-(4Z,7Z,10Z,13Z)-hexadecatetraenoyl, 18:3(9Z,12Z,15Z)/16:4(4Z,7Z,10Z,13Z)) + 4 Nicotinamide adenine dinucleotide phosphate  (chloroplast)
   Genes: (CRv4_Au5.s1.g1737.t1 and CRv4_Au5.s16.g6229.t1) or (CRv4_Au5.s1.g1737.t1 and CRv4_Au5.s17.g7064.t1) or (CRv4_Au5.s1.g1737.t1 and CRv4_Au5.s3.g10824.t1) or (CRv4_Au5.s1.g1737.t1 and CRv4_Au5.s6.g13523.t1) or (CRv4_Au5.s1.g1737.t1 and CRv4_Au5.s7.g14133.t1)

26. omega-6 desaturase (18:2(9Z,12Z)/16:3(7Z,10Z,13Z)) (MGDG)
   Oxidized ferredoxin + Monogalactosyldiacylglycerol (1-(9Z)-octadecenoyl,2-(7Z,10Z,13Z)-hexadecatrienoyl, 18:1(9Z)/16:3(7Z,10Z,13Z)) + 4 Nicotinamide adenine dinucleotide phosphate - reduced + O2 -> Reduced ferredoxin + 2 H2O + Monogalactosyldiacylglycerol (1-(9Z,12Z)-octadecadienoyl,2-(7Z,10Z,13Z)-hexadecatrienoyl, 18:2(9Z,12Z)/16:3(7Z,10Z,13Z)) + 4 Nicotinamide adenine dinucleotide phosphate  (chloroplast)
   Genes: (CRv4_Au5.s13.g4871.t1 and CRv4_Au5.s16.g6229.t1) or (CRv4_Au5.s13.g4871.t1 and CRv4_Au5.s17.g7064.t1) or (CRv4_Au5.s13.g4871.t1 and CRv4_Au5.s3.g10824.t1) or (CRv4_Au5.s13.g4871.t1 and CRv4_Au5.s6.g13523.t1) or (CRv4_Au5.s13.g4871.t1 and CRv4_Au5.s7.g14133.t1)

27. monogalatcosyldiacylglycerol 16-carbon delta4-desaturase (18:2(9Z,12Z)/16:4(4Z,7Z,10Z,13Z))
   Oxidized ferredoxin + Monogalactosyldiacylglycerol (1-(9Z,12Z)-octadecadienoyl,2-(7Z,10Z,13Z)-hexadecatrienoyl, 18:2(9Z,12Z)/16:3(7Z,10Z,13Z)) + 4 Nicotinamide adenine dinucleotide phosphate - reduced + O2 -> Reduced ferredoxin + 2 H2O + Monogalactosyldiacylglycerol (1-(9Z,12Z)-octadecadienoyl,2-(4Z,7Z,10Z,13Z)-hexadecatetraenoyl, 18:2(9Z,12Z)/16:4(4Z,7Z,10Z,13Z)) + 4 Nicotinamide adenine dinucleotide phosphate  (chloroplast)
   Genes: CRv4_Au5.s16.g6229.t1 or CRv4_Au5.s17.g7064.t1 or CRv4_Au5.s3.g10824.t1 or CRv4_Au5.s6.g13523.t1 or CRv4_Au5.s7.g14133.t1

28. omega-3 desaturase (18:3(9Z,12Z,15Z)/16:3(7Z,10Z,13Z)) (MGDG)
   Oxidized ferredoxin + Monogalactosyldiacylglycerol (1-(9Z,12Z)-octadecadienoyl,2-(7Z,10Z,13Z)-hexadecatrienoyl, 18:2(9Z,12Z)/16:3(7Z,10Z,13Z)) + 4 Nicotinamide adenine dinucleotide phosphate - reduced + O2 -> Reduced ferredoxin + 2 H2O + Monogalactosyldiacylglycerol (1-(9Z,12Z,15Z)-octadecatrienoyl,2-(7Z,10Z,13Z)-hexadecatrienoyl, 18:3(9Z,12Z,15Z)/16:3(7Z,10Z,13Z)) + 4 Nicotinamide adenine dinucleotide phosphate  (chloroplast)
   Genes: (CRv4_Au5.s1.g1737.t1 and CRv4_Au5.s16.g6229.t1) or (CRv4_Au5.s1.g1737.t1 and CRv4_Au5.s17.g7064.t1) or (CRv4_Au5.s1.g1737.t1 and CRv4_Au5.s3.g10824.t1) or (CRv4_Au5.s1.g1737.t1 and CRv4_Au5.s6.g13523.t1) or (CRv4_Au5.s1.g1737.t1 and CRv4_Au5.s7.g14133.t1)

29. omega-3 desaturase (18:3(9Z,12Z,15Z)/16:4(4Z,7Z,10Z,13Z)) (MGDG)
   Oxidized ferredoxin + Monogalactosyldiacylglycerol (1-(9Z,12Z,15Z)-octadecatrienoyl,2-(7Z,10Z,13Z)-hexadecatrienoyl, 18:3(9Z,12Z,15Z)/16:3(7Z,10Z,13Z)) + 4 Nicotinamide adenine dinucleotide phosphate - reduced + O2 -> Reduced ferredoxin + 2 H2O + Monogalactosyldiacylglycerol (1-(9Z,12Z,15Z)-octadecatrienoyl,2-(4Z,7Z,10Z,13Z)-hexadecatetraenoyl, 18:3(9Z,12Z,15Z)/16:4(4Z,7Z,10Z,13Z)) + 4 Nicotinamide adenine dinucleotide phosphate  (chloroplast)
   Genes: (CRv4_Au5.s1.g1737.t1 and CRv4_Au5.s16.g6229.t1) or (CRv4_Au5.s1.g1737.t1 and CRv4_Au5.s17.g7064.t1) or (CRv4_Au5.s1.g1737.t1 and CRv4_Au5.s3.g10824.t1) or (CRv4_Au5.s1.g1737.t1 and CRv4_Au5.s6.g13523.t1) or (CRv4_Au5.s1.g1737.t1 and CRv4_Au5.s7.g14133.t1)

30. omega-6 desaturase (18:2(9Z,12Z)/16:2(7Z,10Z)) (MGDG)
   Oxidized ferredoxin + Monogalactosyldiacylglycerol (1-(9Z)-octadecenoyl,2-(7Z,10Z)-hexadecadienoyl, 18:1(9Z)/16:2(7Z,10Z)) + 4 Nicotinamide adenine dinucleotide phosphate - reduced + O2 -> Reduced ferredoxin + 2 H2O + Monogalactosyldiacylglycerol (1-(9Z,12Z)-octadecadienoyl,2-(7Z,10Z)-hexadecadienoyl, 18:2(9Z,12Z)/16:2(7Z,10Z)) + 4 Nicotinamide adenine dinucleotide phosphate  (chloroplast)
   Genes: (CRv4_Au5.s13.g4871.t1 and CRv4_Au5.s16.g6229.t1) or (CRv4_Au5.s13.g4871.t1 and CRv4_Au5.s17.g7064.t1) or (CRv4_Au5.s13.g4871.t1 and CRv4_Au5.s3.g10824.t1) or (CRv4_Au5.s13.g4871.t1 and CRv4_Au5.s6.g13523.t1) or (CRv4_Au5.s13.g4871.t1 and CRv4_Au5.s7.g14133.t1)

31. monogalatcosyldiacylglycerol 16-carbon delta4-desaturase (18:2(9Z,12Z)/16:3(4Z,7Z,10Z))
   Oxidized ferredoxin + Monogalactosyldiacylglycerol (1-(9Z,12Z)-octadecadienoyl,2-(7Z,10Z)-hexadecadienoyl, 18:2(9Z,12Z)/16:2(7Z,10Z)) + 4 Nicotinamide adenine dinucleotide phosphate - reduced + O2 -> Reduced ferredoxin + 2 H2O + Monogalactosyldiacylglycerol (1-(9Z,12Z)-octadecadienoyl,2-(4Z,7Z,10Z)-hexadecatrienoyl, 18:2(9Z,12Z)/16:3(4Z,7Z,10Z)) + 4 Nicotinamide adenine dinucleotide phosphate  (chloroplast)
   Genes: CRv4_Au5.s16.g6229.t1 or CRv4_Au5.s17.g7064.t1 or CRv4_Au5.s3.g10824.t1 or CRv4_Au5.s6.g13523.t1 or CRv4_Au5.s7.g14133.t1

32. omega-3 desaturase (18:2(9Z,12Z)/16:4(4Z,7Z,10Z,13Z))
   Oxidized ferredoxin + Monogalactosyldiacylglycerol (1-(9Z,12Z)-octadecadienoyl,2-(4Z,7Z,10Z)-hexadecatrienoyl, 18:2(9Z,12Z)/16:3(4Z,7Z,10Z)) + 4 Nicotinamide adenine dinucleotide phosphate - reduced + O2 -> Reduced ferredoxin + 2 H2O + Monogalactosyldiacylglycerol (1-(9Z,12Z)-octadecadienoyl,2-(4Z,7Z,10Z,13Z)-hexadecatetraenoyl, 18:2(9Z,12Z)/16:4(4Z,7Z,10Z,13Z)) + 4 Nicotinamide adenine dinucleotide phosphate  (chloroplast)
   Genes: (CRv4_Au5.s1.g1737.t1 and CRv4_Au5.s16.g6229.t1) or (CRv4_Au5.s1.g1737.t1 and CRv4_Au5.s17.g7064.t1) or (CRv4_Au5.s1.g1737.t1 and CRv4_Au5.s3.g10824.t1) or (CRv4_Au5.s1.g1737.t1 and CRv4_Au5.s6.g13523.t1) or (CRv4_Au5.s1.g1737.t1 and CRv4_Au5.s7.g14133.t1)

33. omega-3 desaturase (18:3(9Z,12Z,15Z)/16:3(4Z,7Z,10Z)) (MGDG)
   Oxidized ferredoxin + Monogalactosyldiacylglycerol (1-(9Z,12Z)-octadecadienoyl,2-(4Z,7Z,10Z)-hexadecatrienoyl, 18:2(9Z,12Z)/16:3(4Z,7Z,10Z)) + 4 Nicotinamide adenine dinucleotide phosphate - reduced + O2 -> Reduced ferredoxin + 2 H2O + Monogalactosyldiacylglycerol (1-(9Z,12Z,15Z)-octadecatrienoyl,2-(4Z,7Z,10Z)-hexadecatrienoyl, 18:3(9Z,12Z,15Z)/16:3(4Z,7Z,10Z)) + 4 Nicotinamide adenine dinucleotide phosphate  (chloroplast)
   Genes: (CRv4_Au5.s1.g1737.t1 and CRv4_Au5.s16.g6229.t1) or (CRv4_Au5.s1.g1737.t1 and CRv4_Au5.s17.g7064.t1) or (CRv4_Au5.s1.g1737.t1 and CRv4_Au5.s3.g10824.t1) or (CRv4_Au5.s1.g1737.t1 and CRv4_Au5.s6.g13523.t1) or (CRv4_Au5.s1.g1737.t1 and CRv4_Au5.s7.g14133.t1)

34. monogalatcosyldiacylglycerol 16-carbon delta4-desaturase (18:3(9Z,12Z,15Z)/16:4(4Z,7Z,10Z,13Z))
   Oxidized ferredoxin + Monogalactosyldiacylglycerol (1-(9Z,12Z,15Z)-octadecatrienoyl,2-(4Z,7Z,10Z)-hexadecatrienoyl, 18:3(9Z,12Z,15Z)/16:3(4Z,7Z,10Z)) + 4 Nicotinamide adenine dinucleotide phosphate - reduced + O2 -> Reduced ferredoxin + 2 H2O + Monogalactosyldiacylglycerol (1-(9Z,12Z,15Z)-octadecatrienoyl,2-(4Z,7Z,10Z,13Z)-hexadecatetraenoyl, 18:3(9Z,12Z,15Z)/16:4(4Z,7Z,10Z,13Z)) + 4 Nicotinamide adenine dinucleotide phosphate  (chloroplast)
   Genes: CRv4_Au5.s16.g6229.t1 or CRv4_Au5.s17.g7064.t1 or CRv4_Au5.s3.g10824.t1 or CRv4_Au5.s6.g13523.t1 or CRv4_Au5.s7.g14133.t1

35. omega-3 desaturase (18:2(9Z,12Z)/16:3(7Z,10Z,13Z)) (MGDG)
   Oxidized ferredoxin + Monogalactosyldiacylglycerol (1-(9Z,12Z)-octadecadienoyl,2-(7Z,10Z)-hexadecadienoyl, 18:2(9Z,12Z)/16:2(7Z,10Z)) + 4 Nicotinamide adenine dinucleotide phosphate - reduced + O2 -> Reduced ferredoxin + 2 H2O + Monogalactosyldiacylglycerol (1-(9Z,12Z)-octadecadienoyl,2-(7Z,10Z,13Z)-hexadecatrienoyl, 18:2(9Z,12Z)/16:3(7Z,10Z,13Z)) + 4 Nicotinamide adenine dinucleotide phosphate  (chloroplast)
   Genes: (CRv4_Au5.s1.g1737.t1 and CRv4_Au5.s16.g6229.t1) or (CRv4_Au5.s1.g1737.t1 and CRv4_Au5.s17.g7064.t1) or (CRv4_Au5.s1.g1737.t1 and CRv4_Au5.s3.g10824.t1) or (CRv4_Au5.s1.g1737.t1 and CRv4_Au5.s6.g13523.t1) or (CRv4_Au5.s1.g1737.t1 and CRv4_Au5.s7.g14133.t1)

36. omega-3 desaturase (18:3(9Z,12Z,15Z)/16:2(7Z,10Z)) (MGDG)
   Oxidized ferredoxin + Monogalactosyldiacylglycerol (1-(9Z,12Z)-octadecadienoyl,2-(7Z,10Z)-hexadecadienoyl, 18:2(9Z,12Z)/16:2(7Z,10Z)) + 4 Nicotinamide adenine dinucleotide phosphate - reduced + O2 -> Reduced ferredoxin + 2 H2O + Monogalactosyldiacylglycerol (1-(9Z,12Z,15Z)-octadecatrienoyl,2-(7Z,10Z)-hexadecadienoyl, 18:3(9Z,12Z,15Z)/16:2(7Z,10Z)) + 4 Nicotinamide adenine dinucleotide phosphate  (chloroplast)
   Genes: (CRv4_Au5.s1.g1737.t1 and CRv4_Au5.s16.g6229.t1) or (CRv4_Au5.s1.g1737.t1 and CRv4_Au5.s17.g7064.t1) or (CRv4_Au5.s1.g1737.t1 and CRv4_Au5.s3.g10824.t1) or (CRv4_Au5.s1.g1737.t1 and CRv4_Au5.s6.g13523.t1) or (CRv4_Au5.s1.g1737.t1 and CRv4_Au5.s7.g14133.t1)

37. monogalatcosyldiacylglycerol 16-carbon delta4-desaturase (18:3(9Z,12Z,15Z)/16:3(4Z,7Z,10Z))
   Oxidized ferredoxin + Monogalactosyldiacylglycerol (1-(9Z,12Z,15Z)-octadecatrienoyl,2-(7Z,10Z)-hexadecadienoyl, 18:3(9Z,12Z,15Z)/16:2(7Z,10Z)) + 4 Nicotinamide adenine dinucleotide phosphate - reduced + O2 -> Reduced ferredoxin + 2 H2O + Monogalactosyldiacylglycerol (1-(9Z,12Z,15Z)-octadecatrienoyl,2-(4Z,7Z,10Z)-hexadecatrienoyl, 18:3(9Z,12Z,15Z)/16:3(4Z,7Z,10Z)) + 4 Nicotinamide adenine dinucleotide phosphate  (chloroplast)
   Genes: CRv4_Au5.s16.g6229.t1 or CRv4_Au5.s17.g7064.t1 or CRv4_Au5.s3.g10824.t1 or CRv4_Au5.s6.g13523.t1 or CRv4_Au5.s7.g14133.t1

38. omega-3 desaturase (18:3(9Z,12Z,15Z)/16:3(7Z,10Z,13Z)) (MGDG)
   Oxidized ferredoxin + Monogalactosyldiacylglycerol (1-(9Z,12Z,15Z)-octadecatrienoyl,2-(7Z,10Z)-hexadecadienoyl, 18:3(9Z,12Z,15Z)/16:2(7Z,10Z)) + 4 Nicotinamide adenine dinucleotide phosphate - reduced + O2 -> Reduced ferredoxin + 2 H2O + Monogalactosyldiacylglycerol (1-(9Z,12Z,15Z)-octadecatrienoyl,2-(7Z,10Z,13Z)-hexadecatrienoyl, 18:3(9Z,12Z,15Z)/16:3(7Z,10Z,13Z)) + 4 Nicotinamide adenine dinucleotide phosphate  (chloroplast)
   Genes: (CRv4_Au5.s1.g1737.t1 and CRv4_Au5.s16.g6229.t1) or (CRv4_Au5.s1.g1737.t1 and CRv4_Au5.s17.g7064.t1) or (CRv4_Au5.s1.g1737.t1 and CRv4_Au5.s3.g10824.t1) or (CRv4_Au5.s1.g1737.t1 and CRv4_Au5.s6.g13523.t1) or (CRv4_Au5.s1.g1737.t1 and CRv4_Au5.s7.g14133.t1)

39. omega-6 desaturase (18:2(9Z,12Z)/16:1(7Z)) (MGDG)
   Oxidized ferredoxin + Monogalactosyldiacylglycerol (1-(9Z)-octadecenoyl,2-(7Z)-hexadecenoyl, 18:1(9Z)/16:1(7Z)) + 4 Nicotinamide adenine dinucleotide phosphate - reduced + O2 -> Reduced ferredoxin + 2 H2O + Monogalactosyldiacylglycerol (1-(9Z,12Z)-octadecadienoyl,2-(7Z)-hexadecenoyl, 18:2(9Z,12Z)/16:1(7Z)) + 4 Nicotinamide adenine dinucleotide phosphate  (chloroplast)
   Genes: (CRv4_Au5.s13.g4871.t1 and CRv4_Au5.s16.g6229.t1) or (CRv4_Au5.s13.g4871.t1 and CRv4_Au5.s17.g7064.t1) or (CRv4_Au5.s13.g4871.t1 and CRv4_Au5.s3.g10824.t1) or (CRv4_Au5.s13.g4871.t1 and CRv4_Au5.s6.g13523.t1) or (CRv4_Au5.s13.g4871.t1 and CRv4_Au5.s7.g14133.t1)

40. omega-6 desaturase (18:2(9Z,12Z)/16:2(7Z,10Z)) (MGDG)
   Oxidized ferredoxin + Monogalactosyldiacylglycerol (1-(9Z,12Z)-octadecadienoyl,2-(7Z)-hexadecenoyl, 18:2(9Z,12Z)/16:1(7Z)) + 4 Nicotinamide adenine dinucleotide phosphate - reduced + O2 -> Reduced ferredoxin + 2 H2O + Monogalactosyldiacylglycerol (1-(9Z,12Z)-octadecadienoyl,2-(7Z,10Z)-hexadecadienoyl, 18:2(9Z,12Z)/16:2(7Z,10Z)) + 4 Nicotinamide adenine dinucleotide phosphate  (chloroplast)
   Genes: (CRv4_Au5.s13.g4871.t1 and CRv4_Au5.s16.g6229.t1) or (CRv4_Au5.s13.g4871.t1 and CRv4_Au5.s17.g7064.t1) or (CRv4_Au5.s13.g4871.t1 and CRv4_Au5.s3.g10824.t1) or (CRv4_Au5.s13.g4871.t1 and CRv4_Au5.s6.g13523.t1) or (CRv4_Au5.s13.g4871.t1 and CRv4_Au5.s7.g14133.t1)

41. omega-6 desaturase (18:1(9Z)/16:2(7Z,10Z)) (DGDG)
   Digalactosyldiacylglycerol (1-(9Z)-octadecenoyl,2-(7Z)-hexadecenoyl, 18:1(9Z)/16:1(7Z)) + Oxidized ferredoxin + 4 Nicotinamide adenine dinucleotide phosphate - reduced + O2 -> Digalactosyldiacylglycerol (1-(9Z)-octadecenoyl,2-(7Z,10Z)-hexadecadienoyl, 18:1(9Z)/16:2(7Z,10Z)) + Reduced ferredoxin + 2 H2O + 4 Nicotinamide adenine dinucleotide phosphate  (chloroplast)
   Genes: (CRv4_Au5.s13.g4871.t1 and CRv4_Au5.s16.g6229.t1) or (CRv4_Au5.s13.g4871.t1 and CRv4_Au5.s17.g7064.t1) or (CRv4_Au5.s13.g4871.t1 and CRv4_Au5.s3.g10824.t1) or (CRv4_Au5.s13.g4871.t1 and CRv4_Au5.s6.g13523.t1) or (CRv4_Au5.s13.g4871.t1 and CRv4_Au5.s7.g14133.t1)

42. digalatcosyldiacylglycerol 16-carbon delta4-desaturase (18:1(9Z)/16:3(4Z,7Z,10Z))
   Digalactosyldiacylglycerol (1-(9Z)-octadecenoyl,2-(7Z,10Z)-hexadecadienoyl, 18:1(9Z)/16:2(7Z,10Z)) + Oxidized ferredoxin + 4 Nicotinamide adenine dinucleotide phosphate - reduced + O2 -> Digalactosyldiacylglycerol (1-(9Z)-octadecenoyl,2-(4Z,7Z,10Z)-hexadecatrienoyl, 18:1(9Z)/16:3(4Z,7Z,10Z)) + Reduced ferredoxin + 2 H2O + 4 Nicotinamide adenine dinucleotide phosphate  (chloroplast)
   Genes: CRv4_Au5.s16.g6229.t1 or CRv4_Au5.s17.g7064.t1 or CRv4_Au5.s3.g10824.t1 or CRv4_Au5.s6.g13523.t1 or CRv4_Au5.s7.g14133.t1

43. omega-6 desaturase (18:2(9Z,12Z)/16:3(4Z,7Z,10Z))
   Digalactosyldiacylglycerol (1-(9Z)-octadecenoyl,2-(4Z,7Z,10Z)-hexadecatrienoyl, 18:1(9Z)/16:3(4Z,7Z,10Z)) + Oxidized ferredoxin + 4 Nicotinamide adenine dinucleotide phosphate - reduced + O2 -> Digalactosyldiacylglycerol (1-(9Z,12Z)-octadecadienoyl,2-(4Z,7Z,10Z)-hexadecatrienoyl, 18:2(9Z,12Z)/16:3(4Z,7Z,10Z)) + Reduced ferredoxin + 2 H2O + 4 Nicotinamide adenine dinucleotide phosphate  (chloroplast)
   Genes: (CRv4_Au5.s13.g4871.t1 and CRv4_Au5.s16.g6229.t1) or (CRv4_Au5.s13.g4871.t1 and CRv4_Au5.s17.g7064.t1) or (CRv4_Au5.s13.g4871.t1 and CRv4_Au5.s3.g10824.t1) or (CRv4_Au5.s13.g4871.t1 and CRv4_Au5.s6.g13523.t1) or (CRv4_Au5.s13.g4871.t1 and CRv4_Au5.s7.g14133.t1)

44. digalactosyl-diacylglycerol galactohydrolase (18:2(9Z,12Z)/16:3(4Z,7Z,10Z))
   Digalactosyldiacylglycerol (1-(9Z,12Z)-octadecadienoyl,2-(4Z,7Z,10Z)-hexadecatrienoyl, 18:2(9Z,12Z)/16:3(4Z,7Z,10Z)) + H2O -> D-Galactose + Monogalactosyldiacylglycerol (1-(9Z,12Z)-octadecadienoyl,2-(4Z,7Z,10Z)-hexadecatrienoyl, 18:2(9Z,12Z)/16:3(4Z,7Z,10Z))  (chloroplast)
   Genes: CRv4_Au5.s1.g1496.t1

45. omega-3 desaturase (18:3(9Z,12Z,15Z)/16:3(4Z,7Z,10Z)) (DGDG)
   Digalactosyldiacylglycerol (1-(9Z,12Z)-octadecadienoyl,2-(4Z,7Z,10Z)-hexadecatrienoyl, 18:2(9Z,12Z)/16:3(4Z,7Z,10Z)) + Oxidized ferredoxin + 4 Nicotinamide adenine dinucleotide phosphate - reduced + O2 -> Digalactosyldiacylglycerol (1-(9Z,12Z,15Z)-octadecatrienoyl,2-(4Z,7Z,10Z)-hexadecatrienoyl, 18:3(9Z,12Z,15Z)/16:3(4Z,7Z,10Z)) + Reduced ferredoxin + 2 H2O + 4 Nicotinamide adenine dinucleotide phosphate  (chloroplast)
   Genes: (CRv4_Au5.s1.g1737.t1 and CRv4_Au5.s16.g6229.t1) or (CRv4_Au5.s1.g1737.t1 and CRv4_Au5.s17.g7064.t1) or (CRv4_Au5.s1.g1737.t1 and CRv4_Au5.s3.g10824.t1) or (CRv4_Au5.s1.g1737.t1 and CRv4_Au5.s6.g13523.t1) or (CRv4_Au5.s1.g1737.t1 and CRv4_Au5.s7.g14133.t1)

46. digalatcosyldiacylglycerol 16-carbon delta4-desaturase (18:3(9Z,12Z,15Z)/16:4(4Z,7Z,10Z,13Z))
   Digalactosyldiacylglycerol (1-(9Z,12Z,15Z)-octadecatrienoyl,2-(4Z,7Z,10Z)-hexadecatrienoyl, 18:3(9Z,12Z,15Z)/16:3(4Z,7Z,10Z)) + Oxidized ferredoxin + 4 Nicotinamide adenine dinucleotide phosphate - reduced + O2 -> Digalactosyldiacylglycerol (1-(9Z,12Z,15Z)-octadecatrienoyl,2-(4Z,7Z,10Z,13Z)-hexadecatetraenoyl, 18:3(9Z,12Z,15Z)/16:4(4Z,7Z,10Z,13Z)) + Reduced ferredoxin + 2 H2O + 4 Nicotinamide adenine dinucleotide phosphate  (chloroplast)
   Genes: CRv4_Au5.s16.g6229.t1 or CRv4_Au5.s17.g7064.t1 or CRv4_Au5.s3.g10824.t1 or CRv4_Au5.s6.g13523.t1 or CRv4_Au5.s7.g14133.t1

47. digalactosyl-diacylglycerol galactohydrolase (18:3(9Z,12Z,15Z)/16:4(4Z,7Z,10Z,13Z))
   Digalactosyldiacylglycerol (1-(9Z,12Z,15Z)-octadecatrienoyl,2-(4Z,7Z,10Z,13Z)-hexadecatetraenoyl, 18:3(9Z,12Z,15Z)/16:4(4Z,7Z,10Z,13Z)) + H2O -> D-Galactose + Monogalactosyldiacylglycerol (1-(9Z,12Z,15Z)-octadecatrienoyl,2-(4Z,7Z,10Z,13Z)-hexadecatetraenoyl, 18:3(9Z,12Z,15Z)/16:4(4Z,7Z,10Z,13Z))  (chloroplast)
   Genes: CRv4_Au5.s1.g1496.t1

48. digalactosyl-diacylglycerol galactohydrolase (18:3(9Z,12Z,15Z)/16:3(4Z,7Z,10Z))
   Digalactosyldiacylglycerol (1-(9Z,12Z,15Z)-octadecatrienoyl,2-(4Z,7Z,10Z)-hexadecatrienoyl, 18:3(9Z,12Z,15Z)/16:3(4Z,7Z,10Z)) + H2O -> D-Galactose + Monogalactosyldiacylglycerol (1-(9Z,12Z,15Z)-octadecatrienoyl,2-(4Z,7Z,10Z)-hexadecatrienoyl, 18:3(9Z,12Z,15Z)/16:3(4Z,7Z,10Z))  (chloroplast)
   Genes: CRv4_Au5.s1.g1496.t1

49. digalactosyl-diacylglycerol galactohydrolase (18:1(9Z)/16:2(7Z,10Z))
   Digalactosyldiacylglycerol (1-(9Z)-octadecenoyl,2-(7Z,10Z)-hexadecadienoyl, 18:1(9Z)/16:2(7Z,10Z)) + H2O -> D-Galactose + Monogalactosyldiacylglycerol (1-(9Z)-octadecenoyl,2-(7Z,10Z)-hexadecadienoyl, 18:1(9Z)/16:2(7Z,10Z))  (chloroplast)
   Genes: CRv4_Au5.s1.g1496.t1

50. omega-3 desaturase (18:1(9Z)/16:3(7Z,10Z,13Z)) (DGDG)
   Digalactosyldiacylglycerol (1-(9Z)-octadecenoyl,2-(7Z,10Z)-hexadecadienoyl, 18:1(9Z)/16:2(7Z,10Z)) + Oxidized ferredoxin + 4 Nicotinamide adenine dinucleotide phosphate - reduced + O2 -> Digalactosyldiacylglycerol (1-(9Z)-octadecenoyl,2-(7Z,10Z,13Z)-hexadecatrienoyl, 18:1(9Z)/16:3(7Z,10Z,13Z)) + Reduced ferredoxin + 2 H2O + 4 Nicotinamide adenine dinucleotide phosphate  (chloroplast)
   Genes: (CRv4_Au5.s1.g1737.t1 and CRv4_Au5.s16.g6229.t1) or (CRv4_Au5.s1.g1737.t1 and CRv4_Au5.s17.g7064.t1) or (CRv4_Au5.s1.g1737.t1 and CRv4_Au5.s3.g10824.t1) or (CRv4_Au5.s1.g1737.t1 and CRv4_Au5.s6.g13523.t1) or (CRv4_Au5.s1.g1737.t1 and CRv4_Au5.s7.g14133.t1)

51. digalactosyl-diacylglycerol galactohydrolase (18:1(9Z)/16:3(7Z,10Z,13Z))
   Digalactosyldiacylglycerol (1-(9Z)-octadecenoyl,2-(7Z,10Z,13Z)-hexadecatrienoyl, 18:1(9Z)/16:3(7Z,10Z,13Z)) + H2O -> D-Galactose + Monogalactosyldiacylglycerol (1-(9Z)-octadecenoyl,2-(7Z,10Z,13Z)-hexadecatrienoyl, 18:1(9Z)/16:3(7Z,10Z,13Z))  (chloroplast)
   Genes: CRv4_Au5.s1.g1496.t1

52. omega-6 desaturase (18:2(9Z,12Z)/16:3(7Z,10Z,13Z)) (DGDG)
   Digalactosyldiacylglycerol (1-(9Z)-octadecenoyl,2-(7Z,10Z,13Z)-hexadecatrienoyl, 18:1(9Z)/16:3(7Z,10Z,13Z)) + Oxidized ferredoxin + 4 Nicotinamide adenine dinucleotide phosphate - reduced + O2 -> Digalactosyldiacylglycerol (1-(9Z,12Z)-octadecadienoyl,2-(7Z,10Z,13Z)-hexadecatrienoyl, 18:2(9Z,12Z)/16:3(7Z,10Z,13Z)) + Reduced ferredoxin + 2 H2O + 4 Nicotinamide adenine dinucleotide phosphate  (chloroplast)
   Genes: (CRv4_Au5.s13.g4871.t1 and CRv4_Au5.s16.g6229.t1) or (CRv4_Au5.s13.g4871.t1 and CRv4_Au5.s17.g7064.t1) or (CRv4_Au5.s13.g4871.t1 and CRv4_Au5.s3.g10824.t1) or (CRv4_Au5.s13.g4871.t1 and CRv4_Au5.s6.g13523.t1) or (CRv4_Au5.s13.g4871.t1 and CRv4_Au5.s7.g14133.t1)

53. digalactosyl-diacylglycerol galactohydrolase (18:2(9Z,12Z)/16:3(7Z,10Z,13Z))
   Digalactosyldiacylglycerol (1-(9Z,12Z)-octadecadienoyl,2-(7Z,10Z,13Z)-hexadecatrienoyl, 18:2(9Z,12Z)/16:3(7Z,10Z,13Z)) + H2O -> D-Galactose + Monogalactosyldiacylglycerol (1-(9Z,12Z)-octadecadienoyl,2-(7Z,10Z,13Z)-hexadecatrienoyl, 18:2(9Z,12Z)/16:3(7Z,10Z,13Z))  (chloroplast)
   Genes: CRv4_Au5.s1.g1496.t1

54. omega-3 desaturase (18:3(9Z,12Z,15Z)/16:3(7Z,10Z,13Z)) (DGDG)
   Digalactosyldiacylglycerol (1-(9Z,12Z)-octadecadienoyl,2-(7Z,10Z,13Z)-hexadecatrienoyl, 18:2(9Z,12Z)/16:3(7Z,10Z,13Z)) + Oxidized ferredoxin + 4 Nicotinamide adenine dinucleotide phosphate - reduced + O2 -> Digalactosyldiacylglycerol (1-(9Z,12Z,15Z)-octadecatrienoyl,2-(7Z,10Z,13Z)-hexadecatrienoyl, 18:3(9Z,12Z,15Z)/16:3(7Z,10Z,13Z)) + Reduced ferredoxin + 2 H2O + 4 Nicotinamide adenine dinucleotide phosphate  (chloroplast)
   Genes: (CRv4_Au5.s1.g1737.t1 and CRv4_Au5.s16.g6229.t1) or (CRv4_Au5.s1.g1737.t1 and CRv4_Au5.s17.g7064.t1) or (CRv4_Au5.s1.g1737.t1 and CRv4_Au5.s3.g10824.t1) or (CRv4_Au5.s1.g1737.t1 and CRv4_Au5.s6.g13523.t1) or (CRv4_Au5.s1.g1737.t1 and CRv4_Au5.s7.g14133.t1)

Subsystem: Glycerolipid metabolism